Cholesterol
organism not stated, Comparative Toxicogenomics Database, MeSH D002784

Cholesterol results in increased expression of protein:
- APP (PMID 16828233)

Interactions in context:
- ABCA1 protein affects the transport of Cholesterol (PMID 15883047)
- ABCA1 protein results in increased secretion of Cholesterol (PMID 20372816)
- ABCA1 protein results in increased transport of Cholesterol (PMID 16530456)
- [IL1B protein results in decreased expression of ABCA1 mRNA] which results in decreased transport of Cholesterol (PMID 12595494)
- [IL1B protein results in decreased expression of ABCA1 mRNA] which results in increased abundance of Cholesterol (PMID 12595494)
- ABCG1 affects the export of Cholesterol (PMID 17194745)
- ABCG1 protein affects the export of Cholesterol (PMID 16024918)
- ABCG1 protein results in increased secretion of Cholesterol (PMID 20372816)
- [ABCG5 protein binds to ABCG8 protein] which affects the transport of Cholesterol (PMID 15683829)
- APOA1 protein results in increased transport of Cholesterol (PMID 12595494)
- Cholesterol affects the folding of and affects the localization of APP protein (PMID 16689927)
- Cholesterol affects the reaction [[APP protein modified form binds to Copper] which results in increased chemical synthesis of Hydrogen Peroxide] (PMID 12192006)
- CYP11A1 protein affects the metabolism of Cholesterol (PMID 10888668, 16199348)
- CYP11A1 protein results in increased metabolism of Cholesterol (PMID 11226075)
- [CYP11A1 protein results in increased metabolism of Cholesterol] which results in increased chemical synthesis of Pregnenolone (PMID 11502818)
- [CYP27A1 protein results in increased metabolism of Cholesterol] which results in increased chemical synthesis of 27-hydroxycholesterol (PMID 19158428)
- [CYP27A1 protein results in increased metabolism of Cholesterol] which results in increased chemical synthesis of Bile Acids and Salts (PMID 18817892)
- CYP27A1 protein results in increased oxidation of Cholesterol (PMID 15148325)
- [CYP27A1 protein results in increased oxidation of Cholesterol] which results in increased chemical synthesis of 27-hydroxycholesterol (PMID 11514559)
- [CYP46A1 protein results in increased metabolism of Cholesterol] which results in increased chemical synthesis of 24-hydroxycholesterol (PMID 17532301)
- CYP46A1 protein results in increased oxidation of Cholesterol (PMID 15148325)
- [CYP46A1 protein results in increased oxidation of Cholesterol] which results in increased chemical synthesis of 24-hydroxycholesterol (PMID 11514559)
- CYP7A1 protein results in increased metabolism of Cholesterol (PMID 12700418)
- [CYP7A1 protein results in increased metabolism of Cholesterol] which results in increased chemical synthesis of Bile Acids and Salts (PMID 12700418)
- [CYP7A1 protein results in increased oxidation of Cholesterol] which results in increased chemical synthesis of cholest-5-en-3 beta,7 alpha-diol (PMID 11514559)
- HMGCR protein results in increased chemical synthesis of Cholesterol (PMID 12700418)
- [Bezafibrate binds to and results in increased activity of PPARA protein] inhibits the reaction [IL1B protein results in decreased transport of Cholesterol] (PMID 12595494)
- IL1B protein results in decreased transport of Cholesterol (PMID 12595494)
- IL1B protein results in increased abundance of Cholesterol (PMID 12595494)
- [pirinixic acid binds to and results in increased activity of PPARA protein] inhibits the reaction [IL1B protein results in decreased transport of Cholesterol] (PMID 12595494)
- MSR1 protein results in increased uptake of Cholesterol (PMID 20372816)
- NR1H2 protein affects the abundance of Cholesterol (PMID 15914710)
- NR1H2 protein affects the transport of Cholesterol (PMID 15725701)
- NR1H3 protein affects the metabolism of Cholesterol (PMID 15725701)
- NR1H3 protein affects the transport of Cholesterol (PMID 15725701)
- NR1H4 protein affects the metabolism of Cholesterol (PMID 12815072)
- NR1I2 protein affects the metabolism of and results in decreased activity of and results in decreased susceptibility to Cholesterol (PMID 15710871)
- PPARA protein results in increased transport of Cholesterol (PMID 16168052)
- SCARB1 protein affects the transport of Cholesterol (PMID 15883047, 23045399)
- SCARB1 protein affects the uptake of Cholesterol (PMID 22442701)
- SCARB1 protein results in increased transport of Cholesterol (PMID 16530456)
- SREBF2 protein affects the abundance of Cholesterol (PMID 16946405)
- STAR protein affects the localization of Cholesterol (PMID 12530643, 16469751)
- STAR protein results in increased metabolism of Cholesterol (PMID 15713539)

Effects on cell and tissue processes:
- Cholesterol affects cell population proliferation, in Astrocytes, Cells, Cultured (PMID 12689600)
- [geraniol affects cholesterol biosynthetic process] which results in decreased abundance of Cholesterol, in Serum (PMID 8169651)
- [Limonene affects cholesterol biosynthetic process] which results in decreased abundance of Cholesterol, in Serum (PMID 8169651)
- [perillyl alcohol affects cholesterol biosynthetic process] which results in decreased abundance of Cholesterol, in Serum (PMID 8169651)
- [plastochromanol 8 affects cholesterol biosynthetic process] which results in decreased abundance of Cholesterol, in Serum (PMID 8169651)
